L-kynurenine degradation in Aedes aegypti (Yellowfever mosquito) (Culex aegypti)

Class: Amino-acid degradation

Sub-pathway: kynurenate from L-kynurenine
Step 1 of 2: 3-hydroxykynurenine transaminase, gene HKT, UniProt Q0IG34, EC 2.6.1.63, 2.6.1.44
  glyoxylate + L-alanine = glycine + pyruvate [RHEA:24248] PMID:11880382, PMID:12220660
  L-kynurenine + glyoxylate = kynurenate + glycine + H2O [RHEA:65896] PMID:11880382, PMID:12220660
  3-hydroxy-L-kynurenine + glyoxylate = xanthurenate + glycine + H2O [RHEA:65900] PMID:11880382, PMID:12220660
  3-hydroxy-L-kynurenine + pyruvate = xanthurenate + L-alanine + H2O [RHEA:65908] PMID:11880382, PMID:12220660
  L-kynurenine + pyruvate = kynurenate + L-alanine + H2O [RHEA:65916] PMID:11880382, PMID:12220660
  2-oxobutanoate + L-alanine = (2S)-2-aminobutanoate + pyruvate [RHEA:77355] PMID:12220660
  L-phenylalanine + pyruvate = 3-phenylpyruvate + L-alanine [RHEA:13053] PMID:12220660
  L-serine + pyruvate = 3-hydroxypyruvate + L-alanine [RHEA:22852] PMID:12220660
  L-cysteine + pyruvate = 2-oxo-3-sulfanylpropanoate + L-alanine [RHEA:82415] PMID:12220660
  3-hydroxy-L-kynurenine + oxaloacetate = 4-(2-amino-3-hydroxyphenyl)-2,4-dioxobutanoate + L-aspartate [RHEA:82427] PMID:12220660
  3-hydroxy-L-kynurenine + 3-phenylpyruvate = 4-(2-amino-3-hydroxyphenyl)-2,4-dioxobutanoate + L-phenylalanine [RHEA:82431] PMID:12220660
  L-kynurenine + oxaloacetate = 4-(2-aminophenyl)-2,4-dioxobutanoate + L-aspartate [RHEA:66088] PMID:12220660
  3-phenylpyruvate + L-kynurenine = 4-(2-aminophenyl)-2,4-dioxobutanoate + L-phenylalanine [RHEA:66096] PMID:12220660
  Cofactors: pyridoxal 5'-phosphate
  Location: Peroxisome
  Function: Catalyzes the pyridoxal 5'-phosphate-dependent transamination of both 3-hydroxykynurenine and L-kynurenine to xanthurenic acid and kynurenic acid, respectively, preferentially using the alpha-ketoacid pyruvate, glyoxylate or oxaloacetate as the amino group acceptor (PubMed:11880382, PubMed:12220660). The affinity and catalytic efficiency for 3-hydroxykynurenine is higher than for L-kynurenine (PubMed:12220660). Involved in the detoxification of cytotoxic metabolite 3-hydroxykynurenine generated by the hydroxylation of L-kynurenine, an intermediate in the tryptophan catabolism pathway (PubMed:11880382, PubMed:12220660). Also catalyzes, although with a lesser efficiency, the transamination of alanine with glyoxylate as an amino group acceptor (PubMed:11880382). May play a role in the detoxification of glyoxylate, a toxic plant metabolite from the diet (Probable).
  Evidence for the pathway: experimental (PMID:11880382, PMID:12220660)
Step 1 of 2: Kynurenine aminotransferase, gene KAT, UniProt Q17CS8, EC 2.6.1.-, 2.6.1.63, 2.6.1.7
  L-kynurenine + pyruvate = kynurenate + L-alanine + H2O [RHEA:65916] PMID:12110301, PMID:15556614
  L-kynurenine + 2-oxoglutarate = kynurenate + L-glutamate + H2O [RHEA:65560] PMID:12110301, PMID:15556614
  L-kynurenine + glyoxylate = kynurenate + glycine + H2O [RHEA:65896] PMID:15556614
  2-oxobutanoate + L-kynurenine = (2S)-2-aminobutanoate + kynurenate + H2O [RHEA:66044] PMID:15556614
  2-oxobutanoate + L-cysteine = 2-oxo-3-sulfanylpropanoate + (2S)-2-aminobutanoate [RHEA:66108] PMID:15556614
  2-oxobutanoate + L-tyrosine = (2S)-2-aminobutanoate + 3-(4-hydroxyphenyl)pyruvate [RHEA:66112] PMID:15556614
  2-oxobutanoate + L-glutamine = 2-oxoglutaramate + (2S)-2-aminobutanoate [RHEA:66116] PMID:15556614
  2-oxobutanoate + L-methionine = (2S)-2-aminobutanoate + 4-methylsulfanyl-2-oxobutanoate [RHEA:66120] PMID:15556614
  2-oxobutanoate + L-histidine = 3-(imidazol-5-yl)pyruvate + (2S)-2-aminobutanoate [RHEA:66124] PMID:15556614
  2-oxobutanoate + L-phenylalanine = (2S)-2-aminobutanoate + 3-phenylpyruvate [RHEA:66128] PMID:15556614
  indole-3-pyruvate + L-kynurenine = kynurenate + L-tryptophan + H2O [RHEA:66052] PMID:15556614
  2-oxohexanoate + L-kynurenine = L-2-aminohexanoate + kynurenate + H2O [RHEA:66060] PMID:15556614
  4-methyl-2-oxopentanoate + L-kynurenine = kynurenate + L-leucine + H2O [RHEA:66068] PMID:15556614
  2-oxopentanoate + L-kynurenine = L-2-aminopentanoate + kynurenate + H2O [RHEA:66076] PMID:15556614
  L-kynurenine + oxaloacetate = kynurenate + L-aspartate + H2O [RHEA:66084] PMID:15556614
  3-phenylpyruvate + L-kynurenine = kynurenate + L-phenylalanine + H2O [RHEA:66092] PMID:15556614
  3-(4-hydroxyphenyl)pyruvate + L-kynurenine = kynurenate + L-tyrosine + H2O [RHEA:66100] PMID:15556614
  Cofactors: pyridoxal 5'-phosphate
  Regulation: Competitive inhibition of L-kynurenine transamination by glutamine, methionine and histidine but not by tyrosine and phenylalanine (PubMed:15556614). Cysteine concentration between 0.31-2.5 mM increases L-kynurenine transamination while concentration above 2.5 mM inhibits L-kynurenine transamination (PubMed:15556614). Keto-acids as amino acceptors modulate the transamination activity toward L-kynurenine (PubMed:15556614).
  Location: Mitochondrion
  Evidence for the pathway: experimental (PMID:12110301, PMID:15556614)
